Automatic matches of the figure's words to Homo sapiens gene names (unchecked): RHOA, NOX4, ATP2A1, ATP2A3, HMOX2, MAPK1, ATP2A2, NRAS, HRAS, MAPK3, KRAS

Caption: Schematic showing the role of Nox4 in relaying a local ER stress signaling pathway downstream of RhoA. Nox4-derived H2O2 oxidizes sulfhydryls of the sarcoendoplasmic reticulum calcium ATPase (SERCA), leading to an increase in cytosolic calcium, activation of the calcium sensitive ER guanyl exchange factor RasGRF, and GTP loading of Ras on-site on the ER surface. ER-localized Ras leads to homeostatic correction through the UPR, ERK activation, and autophagy.
Paper: ROS signaling and ER stress in cardiovascular disease. Cristhiaan D. Ochoa, et al. Mol Aspects Med. 2018 Oct;63:18-29. PMC6139279, F5
Pathway figure: ROS signaling and ER stress in cardiovascular disease
